SynGO synapse annotation of Rps5
Organism: Mus musculus
Type: Gene Ontology causal activity model
Rationale: 14/5/2018 Pim rule: NAS_CPLX_2 rationale: Polyribosomes are present in dendritic spines (PMID:12165474, electron microscopy). The ribosome is the central holoenzyme in the process of "translation (GO:0006412)". RS5 is a generally accepted constituent of the ribosome that together with other ribosomal subunits contributes to the intrinsic activity of the ribosomal complex.. No functions of RS5 are known independent from the ribosomal complex. Inference to term "translation (GO:0006412)" occurs_in "postsynapse (GO:0098794:)" is trivial. C_ref CC: PMID:12165474 (dendritic spine head) P_inf CC: SynGO ID #3214 P_inf CC additional: - Biesemann et al.(2014), PMID:24413018, TableS1, prep:synapse - Bayes et al.(2012), PMID:23071613, TableS1, prep:psd - Distler et al.(2014), PMID:25211037, Table S1, prep:synapse Complex membership: RS5 protein is a fixed member of the 40S ribosomal subunit complex. - Shown in crystal structure (PMID:28138070, see Fig.1, name: us7) - GO annotations to "structural constituent of ribosome (GO:0003735)" (ISO and IEA). Experimental description: "In-depth protein profiling of the postsynaptic density from mouse hippocampus using data-independent acquisition proteomics."

Annotated activities:
1. activity of Rps5 [author statement without traceable support: PMID 25211037]
   part of: translation at postsynapse [PMID 25211037]

Gene products: Rps5